Participants:
- 3alpha-hydroxy-5alpha-androstane 17-O-(beta-D-glucuronate) [5α-androstane-3α,17β-diol 17-glucosiduronate]: CHEBI:133519; formula C25H39O8, charge -1; SMILES C[C@]12CC[C@@H](O)C[C@@H]1CC[C@@H]1[C@@H]2CC[C@]2(C)[C@@H](O[C@@H]3O[C@H](C(=O)[O-])[C@@H](O)[C@H](O)[C@H]3O)CC[C@@H]12
- NADP(+) [NADP(3−)]: CHEBI:58349; formula C21H25N7O17P3, charge -3; SMILES NC(=O)c1ccc[n+]([C@@H]2O[C@H](COP(=O)([O-])OP(=O)([O-])OC[C@H]3O[C@@H](n4cnc5c(N)ncnc54)[C@H](OP(=O)([O-])[O-])[C@@H]3O)[C@@H](O)[C@H]2O)c1
- 5alpha-dihydrotestosterone 17-O-(beta-D-glucuronate) [5α-dihydrotestosterone 17-O-(β-D-glucuronide)(1−)]: CHEBI:136914; formula C25H37O8, charge -1; SMILES C[C@]12CCC(=O)C[C@@H]1CC[C@@H]1[C@@H]2CC[C@]2(C)[C@@H](O[C@@H]3O[C@H](C(=O)[O-])[C@@H](O)[C@H](O)[C@H]3O)CC[C@@H]12
- NADPH [NADPH(4−)]: CHEBI:57783; formula C21H26N7O17P3, charge -4; SMILES NC(=O)C1=CN([C@@H]2O[C@H](COP(=O)([O-])OP(=O)([O-])OC[C@H]3O[C@@H](n4cnc5c(N)ncnc54)[C@H](OP(=O)([O-])[O-])[C@@H]3O)[C@@H](O)[C@H]2O)C=CC1
- H(+) [hydron]: CHEBI:15378; formula H, charge 1; SMILES [H+]
Reaction SMILES (left to right): [H][C@@]12CC[C@]3([H])[C@]([H])(CC[C@]4(C)[C@@H](O[C@@H]5O[C@H](C(=O)[O-])[C@@H](O)[C@H](O)[C@H]5O)CC[C@@]34[H])[C@@]1(C)CC[C@@H](O)C2.NC(=O)C1=CC=C[N+]([C@@H]2O[C@H](COP(=O)([O-])OP(=O)([O-])OC[C@H]3O[C@@H](N4C=NC5=C4N=CN=C5N)[C@H](OP(=O)([O-])[O-])[C@@H]3O)[C@@H](O)[C@H]2O)=C1>>[H][C@@]12CC[C@]3([H])[C@]([H])(CC[C@]4(C)[C@@H](O[C@@H]5O[C@H](C(=O)[O-])[C@@H](O)[C@H](O)[C@H]5O)CC[C@@]34[H])[C@@]1(C)CCC(=O)C2.NC(=O)C1=CN([C@@H]2O[C@H](COP(=O)([O-])OP(=O)([O-])OC[C@H]3O[C@@H](N4C=NC5=C4N=CN=C5N)[C@H](OP(=O)([O-])[O-])[C@@H]3O)[C@@H](O)[C@H]2O)C=CC1.[H+]
Status: approved, chemically balanced.

Enzymes curated in Swiss-Prot (4 proteins, 4 organisms):
- Homo sapiens (Human): AKR1C4, Aldo-keto reductase family 1 member C4 (P17516; physiological direction right-to-left; experimental; PMID:19218247)
- Bos taurus (Bovine): AKR1C4, Aldo-keto reductase family 1 member C4 (P52898; physiological direction right-to-left; by similarity)
- Macaca fascicularis (Crab-eating macaque) (Cynomolgus monkey): AKR1C4, Aldo-keto reductase family 1 member C4 (Q95JH5; physiological direction right-to-left; by similarity)
- Macaca fuscata fuscata (Japanese macaque): AKR1C4, Aldo-keto reductase family 1 member C4 (Q95JH4; physiological direction right-to-left; by similarity)

Literature: PMID:19218247

These participants make up RHEA:53112: 3alpha-hydroxy-5alpha-androstane 17-O-(beta-D-glucuronate) + NADP(+) = 5alpha-dihydrotestosterone 17-O-(beta-D-glucuronate) + NADPH + H(+)
